# PCT1, choline-phosphate cytidylyltransferase (Saccharomyces cerevisiae S288c)

Lipid-related gene in the LIPID MAPS Proteome Database (LMP007102). Gene ID 853116. UniProt P13259.

Synonyms: BSR2; CCT1
EC Number: 2.7.7.15
Catalytic Activity: CTP + phosphocholine = diphosphate + CDP- choline.
Pathway: Phospholipid metabolism; phosphatidylcholine biosynthesis; phosphatidylcholine from phosphocholine: step 1/2.
Similarity: Belongs to the cytidylyltransferase family. {ECO:0000305}.
Subcellular Location: Membrane. Note=Most of its activity is membrane-associated.
KEGG pathways: Glycerophospholipid metabolism
BioCyc pathways: phospholipid biosynthesis (Kennedy pathway)
Reactome pathways: Synthesis of PC
GO function: choline-phosphate cytidylyltransferase activity (IDA)
GO process: CDP-choline pathway (IDA); phosphatidylcholine biosynthetic process (IDA)
GO component: Golgi apparatus (TAS); membrane (IEA); nuclear envelope (IDA); nucleus (IDA)
Domains: Cytidyltransferase-like domain; Rossmann-like alpha/beta/alpha sandwich fold